Reaction: Thiamine biosynthesis intermediate 4 + diphosphate = Thiamine biosynthesis intermediate 1 + ATP
Not balanced or not checked.
Compounds:
- Thiamine biosynthesis intermediate 4 (MNXM1092586; biggM:athis)
- diphosphate (MNXM11; chebi:33019), HO7P2, charge -3, SMILES [H]OP(=O)([O-])OP(=O)([O-])[O-]
- Thiamine biosynthesis intermediate 1 (MNXM1094290; biggM:this)
- ATP (MNXM3; chebi:30616), C10H12N5O13P3, charge -4, SMILES NC1=NC=NC2=C1N=CN2[C@@H]1O[C@H](COP(=O)([O-])OP(=O)([O-])OP(=O)([O-])[O-])[C@@H](O)[C@H]1O

The same reaction in each source database:
- BiGG: Diphosphate + Thiamine biosynthesis intermediate 4 = ATP C10H12N5O13P3 + H+ + Thiamine biosynthesis intermediate 1

Names: ThiS adenylyltransferase sulfur carrier protein

Source identifiers: BiGG THISAT, BiGG THISAT_h
MetaNetX MNXR162961
